MNXR114143: very-long-chain acyl-CoA:NADP+ oxidoreductase

Reaction: a very-long-chain acyl-CoA + NADP(+) = Very-long-chain trans-2,3-dehydroacyl-CoA + NADPH
Not balanced or not checked.
Compounds:
- a very-long-chain acyl-CoA (MNXM162814; chebi:90736), C22H31N7O17P3S*, charge -4, SMILES [*]C(=O)SCCNC(=O)CCNC(=O)[C@H](O)C(C)(C)COP(=O)([O-])OP(=O)([O-])OC[C@H]1O[C@@H](N2C=NC3=C2N=CN=C3N)[C@H](O)[C@@H]1OP(=O)([O-])[O-]
- NADP(+) (MNXM5; chebi:58349), C21H25N7O17P3, charge -3, SMILES NC(=O)C1=CC=C[N+]([C@@H]2O[C@H](COP(=O)([O-])OP(=O)([O-])OC[C@H]3O[C@@H](N4C=NC5=C4N=CN=C5N)[C@H](OP(=O)([O-])[O-])[C@@H]3O)[C@@H](O)[C@H]2O)=C1
- Very-long-chain trans-2,3-dehydroacyl-CoA (MNXM163004; keggC:C20879), C26H41N7O17P3S*, charge 0, SMILES [*]CC/C=C/C(=O)SCCNC(=O)CCNC(=O)[C@H](O)C(C)(C)COP(=O)(O)OP(=O)(O)OC[C@H]1O[C@@H](N2C=NC3=C2N=CN=C3N)[C@H](O)[C@@H]1OP(=O)(O)O
- NADPH (MNXM738702; chebi:57783), C21H26N7O17P3, charge -4, SMILES NC(=O)C1=CN([C@@H]2O[C@H](COP(=O)([O-])OP(=O)([O-])OC[C@H]3O[C@@H](N4C=NC5=C4N=CN=C5N)[C@H](OP(=O)([O-])[O-])[C@@H]3O)[C@@H](O)[C@H]2O)C=CC1
EC numbers: 1.3.1.93 (very-long-chain enoyl-CoA reductase)

The same reaction in each source database:
- KEGG R10828 (very-long-chain acyl-CoA:NADP+ oxidoreductase): Very-long-chain acyl-CoA + NADP+ <=> Very-long-chain trans-2,3-dehydroacyl-CoA + NADPH + H+
